Organism: Homo sapiens

Regulation collected from pathway and interaction resources:
1. E2F4 (Transcription factor E2F4) regulates transcription of [this gene product] [HTRIdb; PMID 17531812]
2. Binding partners, no direction known: TIMM10 [HINT, SPIKE; PMID 14726512, 32901109, 33961781, 17145710]; TIMM9 [HINT, SPIKE; PMID 14726512, 32901109, 17145710]

Intercellular roles and location: intracellular

Target: TIMM10B
Identifier: Q9Y5J6
Protein name: Mitochondrial import inner membrane translocase subunit Tim10 B